MNXR159932: O antigen group O:40 flippase

Reaction: Periplasmic O antigen group O:40 repeat unit on undecaprenyl diphosphate carrier (MNXM1094365) [side 1] = Periplasmic O antigen group O:40 repeat unit on undecaprenyl diphosphate carrier (MNXM1094365) [side 2]
Mass and charge balanced. Transport between compartments.
Compounds:
- Periplasmic O antigen group O:40 repeat unit on undecaprenyl diphosphate carrier (MNXM1094365; biggM:udcdpgalnac_b1_3_glc_b1_4_man_b1_2_glcnac_a1_3_galnac)

The same reaction in each source database:
- BiGG OA40F (O antigen group O:40 flippase): Periplasmic O antigen group O:40 repeat unit on undecaprenyl diphosphate carrier [periplasm] = Periplasmic O antigen group O:40 repeat unit on undecaprenyl diphosphate carrier [cytosol]
